Ortholog: signal recognition particle subunit SRP19
KEGG ortholog K03105
Symbol: SRP19

Pathways:
  Protein export (map03060)

Functional classification:
  KEGG Orthology (KO) > Brite Hierarchies > Protein families: signaling and cellular processes > Secretion system
  Secretion system > Sec (secretion) system > Eukaryotic Sec-SRP protein

Genes in model organisms:
  Homo sapiens (human): SRP19
  Mus musculus (house mouse): Srp19
  Drosophila melanogaster (fruit fly): Srp19
  Caenorhabditis elegans (nematode): F37F2.2
  Saccharomyces cerevisiae (budding yeast): SEC65
  Arabidopsis thaliana (thale cress): AT1G48160
  Rattus norvegicus (rat): Srp19
  Danio rerio (zebrafish): srp19
  Schizosaccharomyces pombe (fission yeast): sec65
  Oryza sativa japonica (Japanese rice): SRP19

Cross-references:
  COG: COG1400
  TC: 3.A.5.7 3.A.5.9

References:
  Pool MR. Getting to the membrane: how is co-translational protein targeting to the endoplasmic reticulum regulated? Biochem Soc Trans 31:1232-7 (2003) doi:10.1042/bst0311232
  Maity TS and Weeks KM. A threefold RNA-protein interface in the signal recognition particle gates native complex assembly. J Mol Biol 369:512-24 (2007) doi:10.1016/j.jmb.2007.03.032
